Organism: Escherichia coli K-12
EC: 4.1.2.17
Copies in the complex: 4

## Reactions catalysed
L-fuculose 1-phosphate => Dihydroxyacetone phosphate + (S)-lactaldehyde
D-Ribulose-1-phosphate <=> Glycolaldehyde + Glycerone phosphate

## Function
Involved in metal ion binding. L-fuculose 1-phosphate = glycerone phosphate + (S)-lactaldehyde.

Enzyme or complex: L-fuculose-phosphate aldolase (L-fuculose phosphate aldolase, fucA, UniProt P0AB87)